flagellar biosynthesis protein FliQ
KEGG ortholog K02420
Symbol: fliQ

Pathways
- Flagellar assembly (map02040)

Functional classification
- KEGG Orthology (KO) > Brite Hierarchies > Protein families: signaling and cellular processes > Secretion system
- KEGG Orthology (KO) > Brite Hierarchies > Protein families: signaling and cellular processes > Bacterial motility proteins
- Secretion system > Type III secretion system > Flagellar export apparatus
- Bacterial motility proteins > Flagellar system > Flagellar assembly proteins > Type-III secretion

Genes in model organisms
- Escherichia coli K-12 MG1655: fliQ
- Bacillus subtilis subsp. subtilis 168: fliQ
- Pseudomonas aeruginosa PAO1: fliQ

Cross-references
- COG: COG1987
- TC: 3.A.6.2

References
- Ohnishi K et al. The FliO, FliP, FliQ, and FliR proteins of Salmonella typhimurium: putative components for flagellar assembly. J Bacteriol 179:6092-9 (1997) PMID:9324257
